Curated chemical-gene interactions, Comparative Toxicogenomics Database
Organism: Homo sapiens

Effects on cell and tissue processes:
- the compound analog results in increased cell death, in MCF-7 Cells (PMID 22560901)
- the compound results in decreased cell population proliferation, in MCF-7 Cells (PMID 22560901)

Compound: hypocrellin A (MeSH C048388)
